SBML model, repository egonw/xenobiotic-metabolism: WP521

Publication: PMID 17428148

Despite being the first conjugation reaction demonstrated in humans, amino acid conjugation as a route of metabolism of xenobiotic carboxylic acids is not well characterised. This is principally due to the small number and limited structural diversity of xenobiotic substrates for amino acid conjugation. Unlike CYP and uridine 5′-diphosphate glucuronosyltransferase, which are localised in the endoplasmic reticulum, the enzymes of amino acid conjugation reside in mitochondria. Unique among drug metabolism pathways, amino acid conjugation involves initial formation of a xenobiotic acyl-CoA thioester that is then conjugated principally with glycine in humans.
Exogenously administered benzoic acid is metabolised to hippuric acid with a conjugation reaction in humans (as discovered in the first metabolism study in humans). Metabolic Process
[CONVERSION:d817a] Curved connections are not supported. [ARROW:d8ba1] Curved connections are not supported. [ARROW:dca68] Curved connections are not supported. [CONVERSION:dd1c5] Curved connections are not supported.


Species
- Coenzyme A: symbol species_0; initial 0; HMDB HMDB0001423
- GLYATL1: symbol species_1; initial 0; Ensembl ENSG00000166840
- GLYAT: symbol species_2; initial 0; Ensembl ENSG00000149124
- GLYATL2: symbol species_3; initial 0; Ensembl ENSG00000156689
- Benzoyl-CoA: symbol species_4; initial 0; HMDB HMDB0002252
- benzoyl-AMP: symbol species_5; initial 0; CHEBI:156046. Benzoic acid AMP ester
- Benzoic acid: symbol species_6; initial 0; CHEBI:30746
- d1438: symbol species_7; initial 0
- ATP: symbol species_8; initial 0; HMDB HMDB0000538
- Acetyl CoA: symbol species_9; initial 0; cas 72-89-9
- Phosphate: symbol species_10; initial 0; HMDB HMDB0001429
- Acyl-CoA synthetase: symbol species_11; initial 0; GeneID 55902
- Phosphate: symbol species_12; initial 0; HMDB HMDB0001429
- AMP: symbol species_13; initial 0; HMDB HMDB0000045
- a39e2: symbol species_14; initial 0
- glycine: symbol species_15; initial 0; HMDB HMDB0000123
- hippuric acid: symbol species_16; initial 0; HMDB HMDB0000714

Reactions
1. a52c1 (biochemical reaction): Benzoyl-CoA => hippuric acid
   catalyst: d1438
2. d817a (biochemical reaction): benzoyl-AMP => AMP
3. dd1c5 (biochemical reaction): Acetyl CoA => Benzoyl-CoA
4. e4068 (biochemical reaction): Benzoic acid + ATP => benzoyl-AMP + a39e2
5. d9fc5 (biochemical reaction): benzoyl-AMP => Benzoyl-CoA
   catalyst: Acyl-CoA synthetase
6. d8ba1 (biochemical reaction): Benzoyl-CoA => Coenzyme A
7. dca68 (biochemical reaction): glycine => hippuric acid